Organism: Mus musculus

Ligands in cell-cell communication lists:
- Wnt1 (Proto-oncogene Wnt-1): listed by NicheNet v1; predicted
- Wnt3 (Proto-oncogene Wnt-3): listed by NicheNet v1; predicted
- Wnt3a (Protein Wnt-3a): listed by NicheNet v1; predicted
- Wnt5a (Protein Wnt-5a): listed by NicheNet v1; predicted
- Wnt8a (Protein Wnt-8a): listed by NicheNet v1; predicted

Receptor: Frzb
Protein name: Secreted frizzled-related protein 3